3,4',5-trihydroxystilbene biosynthesis in Pinus taeda (Loblolly pine)

Class: Phytoalexin biosynthesis

Sub-pathway: 3,4',5-trihydroxystilbene from trans-4-coumarate
Step 1 of 2: 4-coumarate--CoA ligase, gene 4CL, UniProt P41636, EC 6.2.1.12
  (E)-4-coumarate + ATP + CoA => (E)-4-coumaroyl-CoA + AMP + diphosphate [RHEA:19641]
  (E)-4-coumarate + ATP + H(+) => (E)-4-coumaroyl-AMP + diphosphate [RHEA:72419]
  (E)-4-coumaroyl-AMP + CoA => (E)-4-coumaroyl-CoA + AMP + H(+) [RHEA:72423]
  Cofactors: Mg(2+)
  Evidence for the pathway: by similarity
